GRID1 (Homo sapiens): relations recorded in Comparative Toxicogenomics Database

GRID1 is affected by 4,4'-sulfonyldiphenol [PMID 31601247]; 5-aza-2'-deoxycytidine [PMID 21095227]; Aflatoxin B2 alpha [PMID 30157460]; N(alpha)-methyl-L-tryptophan [PMID 31054353]; N-Nitrosopyrrolidine [PMID 32234424]; O-methyleugenol [PMID 32234424]; aflatoxin B1 [PMID 27153756, 30157460, 32234424]; all-trans-retinoic acid [PMID 16604517, 23724009]; aristolochic acid A [PMID 33212167]; benzo[a]pyrene [PMID 22316170, 27901495, 30157460, 32234424]; benzo[e]pyrene [PMID 30157460]; bisphenol A [PMID 28505145, 31601247]; bisphenol F [PMID 31601247]; cisplatin [PMID 27392435]; fulvestrant [PMID 31601247]; lead(0) [PMID 28903495]; menadione [PMID 20044591]; methapyrilene [PMID 30157460]; permethrin [PMID 37047231]; silicon dioxide [PMID 25895662]; sodium arsenite [PMID 28589171, 29301061]; sunitinib [PMID 31533062]; valproic acid [PMID 28001369].